Organism: Homo sapiens

Regulation collected from pathway and interaction resources:
1. SDHAF1 (Succinate dehydrogenase assembly factor 1, mitochondrial) acts on [this gene product] [ACSN, HINT, IntAct; PMID 19465911, 24606901, 26749241, 33961781]
2. SDHD (Succinate dehydrogenase [ubiquinone] cytochrome b small subunit, mitochondrial) activates [this gene product] [HINT, Wang; PMID 33961781, 37098072]
3. SDHAF2 (Succinate dehydrogenase assembly factor 2, mitochondrial) activates [this gene product] [SIGNOR; PMID 19628817]
4. SDHC (Succinate dehydrogenase cytochrome b560 subunit, mitochondrial) activates [this gene product] [HINT, Wang; PMID 37098072]
5. Signalling regulators without a cited paper, each inhibits [this gene product]: HTT [KEGG]
6. HIF1A (Hypoxia-inducible factor 1-alpha) represses transcription of [this gene product] [ExTRI, TRRUST, DoRothEA confidence D; PMID 17102089, 18252725]
7. AR (Androgen receptor) regulates transcription of [this gene product] [HTRIdb; PMID 20610535]
8. NFE2L2 (Nuclear factor erythroid 2-related factor 2) induces transcription of [this gene product] [ExTRI, TRRUST, DoRothEA confidence D; PMID 9492280]
9. NRF1 (Nuclear respiratory factor 1) induces transcription of [this gene product] [TRRUST, DoRothEA confidence D; PMID 9492280]
10. PLAGL1 (Zinc finger protein PLAGL1) represses transcription of [this gene product] [ExTRI, TRRUST, DoRothEA confidence D; PMID 19423711]
11. hsa-miR-96-3p targets the mRNA of [this gene product] [miRTarBase; PMID 31749660]
12. Small molecules without a cited paper, each acts on [this gene product]: 31703 [CancerDrugsDB]
13. Binding partners, no direction known: HSCB [HINT, IntAct; PMID 24606901, 26749241, 28380382]; ISCU [HINT, IntAct; PMID 24606901, 26749241]; SDHA [HINT, IntAct; PMID 24606901, 26749241, 33961781, 37098072, 19688755]

Intercellular roles and location: intracellular

Target: SDHB
Identifier: P21912
Protein name: Succinate dehydrogenase [ubiquinone] iron-sulfur subunit, mitochondrial